Reaction: a (2E,10S)-10-methyldodec-2-enoyl-[acp] + H2O = a (3R,10S)-3-hydroxy-10-methyldodecanoyl-[acp]
Mass and charge balanced.
Compounds:
- a (2E,10S)-10-methyldodec-2-enoyl-[acp] (MNXM1133775; metacycM:10-Methyl-Dodec-2-enoyl-ACPs), C27H47N3O9PS*2, charge -1, SMILES [*]N[C@@H](COP(=O)([O-])OCC(C)(C)[C@@H](O)C(=O)NCCC(=O)NCCSC(=O)/C=C/CCCCCC[C@@H](C)CC)C([*])=O
- H2O (WATER; mnx:WATER), H2O, charge 0, SMILES [H]O[H]
- a (3R,10S)-3-hydroxy-10-methyldodecanoyl-[acp] (MNXM1133863; metacycM:3-Hydroxy-10-Methyldodecanoyl-ACPs), C27H49N3O10PS*2, charge -1, SMILES [*]N[C@@H](COP(=O)([O-])OCC(C)(C)[C@@H](O)C(=O)NCCC(=O)NCCSC(=O)C[C@H](O)CCCCCC[C@@H](C)CC)C([*])=O

The same reaction in each source database:
- MetaCyc: a (3R,10S)-3-hydroxy-10-methyldodecanoyl-[acp] => a (2E,10S)-10-methyldodec-2-enoyl-[acp] + H2O

Names: 3-hydroxyacyl-[acyl-carrier-protein] dehydratase
EC numbers: 4.2.1.59 (3-hydroxyacyl-[acyl-carrier-protein] dehydratase)
Source identifiers: MetaCyc RXN-21627
MetaNetX MNXR193275
